SLC39A11 (Homo sapiens): relations recorded in Comparative Toxicogenomics Database
Pathway Commons computed the links between genes from records about chemicals. Many just mean that two genes share a chemical or a treatment in the cited papers.

SLC39A11 has its expression controlled by INS [PMID 28628672]; NOG [PMID 27188386].
SLC39A11 has its state changed by AQP7 [PMID 11972053, 32406909]; AQP9 [PMID 11972053, 19341753, 32406909]; AS3MT [PMID 28537708, 32406909]; CTSL [PMID 23968587, 32406909]; GSTO1 [PMID 16930657, 32406909]; PNP [PMID 12928150, 19248796, 32406909]; SLCO1B1 [PMID 16479312, 32406909].
SLC39A11 is affected by 3-isobutyl-1-methyl-7H-xanthine [PMID 28628672]; 4,4'-sulfonyldiphenol [PMID 31601247]; Aflatoxin B2 alpha [PMID 30157460]; Arsenic [PMID 25304211]; Lactic Acid [PMID 30851411]; N(alpha)-methyl-L-tryptophan [PMID 31054353]; O-methyleugenol [PMID 32234424]; Resveratrol [PMID 23557933]; aflatoxin B1 [PMID 19770486, 20106945, 21641981, 27153756, 30157460]; all-trans-retinoic acid [PMID 33167477]; arsenite(3-) [PMID 32406909]; benzo[a]pyrene [PMID 15034205, 19770486, 20064835, 20106945, 21569818, 21632981 and 4 more]; benzo[a]pyrene diol epoxide I [PMID 26238291]; benzo[e]pyrene [PMID 30157460]; bisphenol A [PMID 28505145, 28628672, 31601247]; bisphenol F [PMID 28628672]; caffeine [PMID 35688186]; calcitriol [PMID 20089671, 21592394]; cisplatin [PMID 25270620, 27594783]; copper(II) sulfate [PMID 19549813, 20599845]; crocidolite asbestos [PMID 29523930]; cyclosporin A [PMID 27989131]; dexamethasone [PMID 28628672]; dorsomorphin [PMID 27188386]; formaldehyde [PMID 23649840].
SLC39A11 is affected by indometacin [PMID 28628672]; methapyrilene [PMID 30157460]; methyl methanesulfonate [PMID 23649840]; paracetamol [PMID 29067470]; quercetin [PMID 21632981]; silicon dioxide [PMID 25895662]; sodium arsenite [PMID 22714537]; testosterone [PMID 21592394]; thapsigargin [PMID 22378314]; valproic acid [PMID 23179753, 24383497, 24935251, 25979313, 26272509, 27188386].
SLC39A11 is in a complex with G3BP1.